7-cyano-7-deazaguanine biosynthesis in Helicobacter pylori (strain Shi470)

Class: Purine metabolism

Member: 7-cyano-7-deazaguanine synthase, gene queC (HPSH_03670), UniProt B2UTI7, EC 6.3.4.20
  7-carboxy-7-carbaguanine + NH4(+) + 2 ATP => 7-cyano-7-carbaguanine + 2 AMP + 2 diphosphate + 2 H(+) [RHEA:27982]
  7-carboxy-7-carbaguanine + ATP + H(+) => 7-carboxyadenylyl-7-carbaguanine + diphosphate [RHEA:85175]
  7-carboxyadenylyl-7-carbaguanine + NH4(+) => 7-amido-7-carbaguanine + AMP + 2 H(+) [RHEA:85179]
  7-amido-7-carbaguanine + ATP => 7-iminomethyladenylyl-7-carbaguanine + diphosphate [RHEA:85183]
  7-iminomethyladenylyl-7-carbaguanine => 7-cyano-7-carbaguanine + AMP + H(+) [RHEA:85187]
  Cofactors: Zn(2+)
  Evidence for the pathway: by sequence model
